Slit/Robo protein proteolytic processing
The Role of the Slit/Robo Signaling Pathway. Mingfu Tong, et al. J Cancer. 2019;10(12):2694-2705. PMC6584916, Figure 2

Slit/Robo protein proteolytic processing. (A). Slit protein proteolytic processing. Full-length Slit ligands are cleaved between the fifth and sixth EGF-like domains to create an N-terminal fragment (Slit N) and a C-terminal fragment (Slit C), both of which combine with different receptors and serve strikingly different functions. (B). Robo protein proteolytic processing. Slit protein in the extracellular matrix binds to the first Ig of Robo1 at the second LRR structure and creates tension in the Robo juxtamembrane domain, allowing metalloprotease ADAM10 Kuzbanian to cleave the Robo ectodomain. The remaining segment may be hydrolyzed further by γ-secretase and enter the nucleus to initiate downstream molecules.
